# apelin
KEGG ortholog K05225
Symbol: APLN

Pathways:
Neuroactive ligand-receptor interaction (map04080)
Apelin signaling pathway (map04371)

Functional classification:
KEGG Orthology (KO) > Brite Hierarchies > Protein families: signaling and cellular processes > Cytokines and neuropeptides
Cytokines and neuropeptides > Neuropeptides > GPCR binding

Genes in model organisms:
Homo sapiens (human): APLN
Mus musculus (house mouse): Apln
Rattus norvegicus (rat): Apln
Danio rerio (zebrafish): apln

Cross-references:
GO: 0031704

References:
Tatemoto K et al. Isolation and characterization of a novel endogenous peptide ligand for the human APJ receptor. Biochem Biophys Res Commun 251:471-6 (1998) PMID:9792798
